L-threonine biosynthesis in Bacillus cereus (strain G9842)

Class: Amino-acid biosynthesis

Sub-pathway: L-threonine from L-aspartate
Step 4 of 5: Homoserine kinase, gene thrB (BCG9842_B3355), UniProt B7IT85, EC 2.7.1.39
  L-homoserine + ATP = O-phospho-L-homoserine + ADP + H(+) [RHEA:13985]
  Location: Cytoplasm
  Evidence for the pathway: by sequence model
